MNXR147199: L-Alanine:2-oxo-acid aminotransferase

Reaction: L-alanine + 2-Oxo acid = pyruvate + an L-alpha-amino acid
Not balanced or not checked.
Compounds:
- L-alanine (MNXM1105732; chebi:57972), C3H7NO2, charge 0, SMILES C[C@H]([NH3+])C(=O)[O-]
- 2-Oxo acid (MNXM730326; seedM:cpd11625), C2O3*, charge -1, SMILES [*]C(=O)C(=O)[O-]
- pyruvate (MNXM23; chebi:15361), C3H3O3, charge -1, SMILES CC(=O)C(=O)[O-]
- an L-alpha-amino acid (MNXM381; chebi:59869), C2H4NO2*, charge 0, SMILES [*][C@H]([NH3+])C(=O)[O-]
EC numbers: 2.6.1.12 (alanine--oxo-acid transaminase)

The same reaction in each source database:
- ModelSEED rxn05951 (L-Alanine:2-oxo-acid aminotransferase; R01261): L-Alanine + 2-Oxo acid = Pyruvate + L-Amino acid
